Pathway figure: Functional domains of the p62 protein
Paper: Post-Translational Modification of p62: Roles and Regulations in Autophagy. Shuai Xiao, et al. Cells. 2025 Jul;14(13). PMC12249475, F3
Automatic matches of the figure's words to Homo sapiens gene names (unchecked): MTOR, MOAP1, NBR1, TRAF6, NES, KEAP1

Caption: The functional domains of the p62 protein. This figure illustrates the different domains of p62 and the proteins interacting with them, as well as the important functions of these domains. The PB1 domain at the N-terminal of p62 interacts with proteins containing the PB1 domain to promote the formation of homologous or heterologous aggregates. Moreover, the PB1 domain interacts with αPKC, MEKK3, ERK1, and NBR1, thereby controlling important physiological processes, such as the NF-kB pathway, mTORC1 activation, and adipogenesis. The ZZ domain, an atypical zinc finger, binds to RIP kinase to activate the NF-κB pathway. The TB domain interacts with the E3 ubiquitin ligase TRAF6 and thereby regulates the NF-κB pathway. The region between the ZZ and TB domains contains the binding site for the subunit Raptor of the mTORC1 complex, the nuclear localization signals (NLS1/2) and the nuclear export signals (NESs) mediate the nuclear-cytoplasmic shuttling of p62, and the autophagy marker LC3II recognizes and binds to p62 through the LIR domain to promote the formation of autophagosomes. KIR, the Keap-interacting region, binds to the E3 ubiquitin ligase Keap1, thereby activating Nrf2 to cope with oxidative stress. The C-terminal UBA domain is an important region for p62 to bind to ubiquitinated proteins for autophagic degradation. P62 mediates the autophagic degradation of ubiquitinated proteins through the LIR and UBA domains
